iECO103_1326: Unassigned
Organism: Escherichia coli O103:H2 str. 12009
27 reactions and 34 genes.

- Trans-Aconitate ⇌ Cis-Aconitate in the cytosol. Aconitate isomerase (spontaneous) (EC 5.3.3.7), spontaneous (no gene).
- Trans-Aconitate + S-Adenosyl-L-methionine → E-3-carboxy-2-pentenedioate 6-methyl ester + S-Adenosyl-L-homocysteine in the cytosol. Trans-aconitate methyltransferase (EC 2.1.1.144), encoded by tam.
- Applipoprotein + Phosphatidylethanolamine (dihexadecanoyl, n-C16:0) → 2-Acyl-sn-glycero-3-phosphoethanolamine (n-C16:0) + Lipoprotein in the periplasm. Apolipoprotein N-acyltransferase (phosphatidylethanolamine, periplasm), encoded by lnt and lpp.
- Applipoprotein + Phosphatidylglycerol (dihexadecanoyl, n-C16:0) → 2-Acyl-sn-glycero-3-phosphoglycerol (n-C16:0) + Lipoprotein in the periplasm. Apolipoprotein N-acyltransferase (phosphatidylglycerol, periplasm), encoded by lnt and lpp.
- Choline + Nicotinamide adenine dinucleotide → Betaine aldehyde + H+ + Nicotinamide adenine dinucleotide - reduced in the cytosol. Choline dehydrogenase (EC 1.1.1.1), encoded by betA.
- Betaine aldehyde + H2O + Nicotinamide adenine dinucleotide → Glycine betaine + 2 H+ + Nicotinamide adenine dinucleotide - reduced in the cytosol. Betaine-aldehyde dehydrogenase (EC 1.2.1.8), encoded by betB.
- Betaine aldehyde + H2O + Nicotinamide adenine dinucleotide phosphate → Glycine betaine + 2 H+ + Nicotinamide adenine dinucleotide phosphate - reduced in the cytosol. Betaine-aldehyde dehydrogenase (EC 1.2.1.8), encoded by betB.
- 2 Hydrogen peroxide → 2 H2O + O2 in the cytosol. Catalase (EC 1.11.1.21, 1.11.1.6), encoded by katE or katG. Closed in the default model.
- ATP + CO2 + Ammonium ⇌ ADP + Carbamoyl phosphate + 2 H+ in the cytosol. Carbamate kinase (EC 2.7.2.2), encoded by ybcF or yahI or yqeA.
- Hydrogen cyanide + Thiosulfate → H+ + Sulfite + Thiocyanate in the cytosol. Cyanide sulfurtransferase (EC 2.8.1.1), encoded by glpE.
- Periplasmic protein disulfide isomerase I (reduced) [periplasm] + Ubiquinone-8 [cytosol] → Periplasmic protein disulfide isomerase I (oxidized) [periplasm] + Ubiquinol-8 [cytosol]. DsbA protein reoxidation reaction (aerobic), encoded by dsbA and dsbB.
- Periplasmic protein disulfide isomerase I (reduced) [periplasm] + Menaquinone 8 [cytosol] → Periplasmic protein disulfide isomerase I (oxidized) [periplasm] + Menaquinol 8 [cytosol]. DsbA protein reoxidation reaction (anaerobic), encoded by dsbA and dsbB.
- Protein disulfide isomerase II (oxidized) + 2 Reduced glutathione → Protein disulfide isomerase II (reduced) + Oxidized glutathione in the periplasm. DsbC:glutathione thiotransferase, encoded by dsbC.
- Fused thiol:disulfide interchange protein (oxidized) + Reduced thioredoxin → Fused thiol:disulfide interchange protein (reduced) + Oxidized thioredoxin in the cytosol. DsbD reductase, encoded by (dipZ and trxC) or (dipZ and trxA).
- Periplasmic disulfide isomerase/thiol-disulphide oxidase (oxidized) + 2 Reduced glutathione → Periplasmic disulfide isomerase/thiol-disulphide oxidase (reduced) + Oxidized glutathione in the periplasm. DsbG:glutathione thiotransferase, encoded by dsbG.
- 2 Flavodoxin semi oxidized + Nicotinamide adenine dinucleotide phosphate - reduced → 2 Flavodoxin reduced + H+ + Nicotinamide adenine dinucleotide phosphate in the cytosol. Flavodoxin reductase (NADPH), encoded by (fldA and fpr) or (fldB and fpr).
- 2 Reduced glutathione + Hydrogen peroxide → Oxidized glutathione + 2 H2O in the cytosol. Glutathione peridoxase (EC 1.11.1.9), encoded by btuE.
- Glutaredoxin (oxidized) + 2 Reduced glutathione → Glutaredoxin (reduced) + Oxidized glutathione in the cytosol. Glutaredoxin reductase (EC 1.8.4.2), encoded by grxB or grxC or ydhD or grxA.
- CO2 + H2O ⇌ H+ + Bicarbonate in the cytosol. HCO3 equilibration reaction (EC 4.2.1.1), encoded by can or cynT.
- Oxalureate + Phosphate → Carbamoyl phosphate + Oxamate in the cytosol. Oxamate transcarbamoylase (EC 2.1.3.5), no gene assigned.
- 2 H+ + 2 Superoxide anion → Hydrogen peroxide + O2 in the cytosol. Superoxide dismutase (EC 1.15.1.1), encoded by sodA or sodB. Closed in the default model.
- 2 H+ + 2 Superoxide anion → Hydrogen peroxide + O2 in the periplasm. Superoxide dismutase (EC 1.15.1.1), encoded by sodC. Closed in the default model.
- ATP + H2O + Selenide → AMP + Phosphate + Selenophosphate in the cytosol. Selenophosphate synthase (EC 2.7.9.3), encoded by selD.
- Hydrogen peroxide + Reduced thioredoxin → 2 H2O + Oxidized thioredoxin in the cytosol. Hydrogen peroxide reductase (thioredoxin) (EC 1.11.1.15, 1.11.1.16), encoded by (bcp and trxA) or (bcp and trxC) or btuE.
- H2O + Phosphonate → Hydrogen + Phosphate in the periplasm. Phosphonate hydrogenase (periplasm), encoded by phoA.
- 2 H2O + O2 + Urate → Allantoin + CO2 + Hydrogen peroxide in the cytosol. Uricase (EC 1.7.3.3), no gene assigned.
- Flavodoxin (oxidized) - obsolete + H+ + Nicotinamide adenine dinucleotide phosphate - reduced → Flavodoxin (reduced) - obsolete + Nicotinamide adenine dinucleotide phosphate in the cytosol. Flavodoxin reductase (NADPH) (EC 1.19.1.1), encoded by (fldA and fpr) or (fldB and fpr).